POU2F2 (POU class 2 homeobox 2)
Homo sapiens, CollecTRI2

Regulator class: DNA-binding transcription factor
Content: signed links from curated resources and from text mining of abstracts (ExTRI2); counts in brackets are statements of an increase or a decrease

Activated targets (55):
- PDCD1LG2 (programmed cell death 1 ligand 2): ExTRI2; PMID 19710692
- RETN (resistin): ExTRI2, GEREDB (6 up, 0 down); PMID 17107342
- BGLAP (bone gamma-carboxyglutamate protein): ExTRI2; PMID 31782345
- IL2 (interleukin 2): ExTRI2, TFactS, CytReg, GEREDB, NTNU Curated (9 up, 1 down); PMID 11781715, 8977179, 7989759, 21832163, 2204815, 7931079, 1620122
- SP7 (Sp7 transcription factor): ExTRI2; PMID 31782345
- IL4 (interleukin 4): ExTRI2, TFactS, CytReg, GEREDB, NTNU Curated (6 up, 3 down); PMID 11781715, 7989759, 26840450
- CRISP3 (cysteine rich secretory protein 3): ExTRI2, NTNU Curated (3 up, 0 down); PMID 8887646, 9442393, 29552153
- HLA-DRA (major histocompatibility complex, class II, DR alpha): ExTRI2, TRRUST, TFactS, NTNU Curated, DoRothEA_A; PMID 7629508, 9823775
- HLA-DOB (major histocompatibility complex, class II, DO beta): ExTRI2, TRRUST, DoRothEA_A; PMID 12938212
- POU5F1 (POU class 5 homeobox 1): ExTRI2; PMID 37733361
- BCL2 (BCL2 apoptosis regulator): ExTRI2, GEREDB, NTNU Curated (6 up, 0 down); PMID 16186795, 20141429, 18695675
- IGHD (immunoglobulin heavy constant delta): ExTRI2 (4 up, 0 down); PMID 21438833, 2109187, 2011512, 1423591, 15252056
- CSN2 (casein beta): ExTRI2, GEREDB (6 up, 0 down); PMID 17285328, 24861805, 27044595
- CCR5 (C-C motif chemokine receptor 5): ExTRI2, TFactS, GEREDB; PMID 11071893, 12913253
- AGO1 (argonaute RISC component 1): ExTRI2 (2 up, 0 down); PMID 33832481
- TGFA (transforming growth factor alpha): ExTRI2, TFactS (2 up, 0 down); PMID 10433239, 11036938
- ETS1 (ETS proto-oncogene 1, transcription factor): ExTRI2, TFactS, NTNU Curated (2 up, 0 down); PMID 8247540
- CD79A (CD79a molecule): ExTRI2, TFactS; PMID 11000405
- SYK (spleen associated tyrosine kinase): ExTRI2; PMID 16304050, 24688485
- CD79B (CD79b molecule): ExTRI2, TFactS (2 up, 2 down); PMID 11000405, 10679093
- NOS1 (nitric oxide synthase 1): ExTRI2, GEREDB (5 up, 0 down); PMID 9878805, 8943269
- SESN2 (sestrin 2): ExTRI2 (3 up, 0 down); PMID 36306010
- FSTL1 (follistatin like 1): ExTRI2; PMID 23989979
- GHRH (growth hormone releasing hormone): ExTRI2; PMID 11731616
- KRT20 (keratin 20): ExTRI2; PMID 22843692, 7680653
- RNU2-1 (RNA, U2 small nuclear 1): GEREDB; PMID 1765275
- SLC26A3 (solute carrier family 26 member 3): ExTRI2 (4 up, 0 down); PMID 1560002, 2505259
- EDN1 (endothelin 1): ExTRI2 (3 up, 0 down); PMID 36942826
- RCN2 (reticulocalbin 2): ExTRI2; PMID 36952101
- SLC22A8 (solute carrier family 22 member 8): ExTRI2; PMID 31364238
- MUCL1 (mucin like 1): ExTRI2, GEREDB, NTNU Curated (2 up, 0 down); PMID 16720387
- SOX2 (SRY-box transcription factor 2): ExTRI2; PMID 37733361
- MYO1G (myosin IG): ExTRI2; PMID 35819746
- IL6 (interleukin 6): ExTRI2 (2 up, 0 down); PMID 23045607, 27032575, 29138532
- RUNX2 (RUNX family transcription factor 2): ExTRI2; PMID 31782345
- IL5 (interleukin 5): ExTRI2, TRRUST, TFactS, CytReg, DoRothEA_A (5 up, 0 down); PMID 10491186, 11509003
- SPI1 (Spi-1 proto-oncogene): ExTRI2, TRRUST, TFactS, GEREDB, DoRothEA_A (3 up, 0 down); PMID 12592383, 16304050
- ITGAX (integrin subunit alpha X): ExTRI2, TFactS; PMID 9190935, 9250811
- CD274 (CD274 molecule): ExTRI2 (2 up, 0 down); PMID 35526483
- NAMPT (nicotinamide phosphoribosyltransferase): ExTRI2; PMID 30940661
- TK1 (thymidine kinase 1): TRRUST; PMID 15831936
- CXCR5 (C-X-C motif chemokine receptor 5): ExTRI2; PMID 9786883, 10727398
- NANOG (Nanog homeobox): ExTRI2; PMID 37733361
- PDPK1 (3-phosphoinositide dependent protein kinase 1): ExTRI2; PMID 33931589
- APEX1 (apurinic/apyrimidinic endodeoxyribonuclease 1): ExTRI2; PMID 28404743
- SPIB (Spi-B transcription factor): ExTRI2, TRRUST; PMID 24801987
- PTPRC (protein tyrosine phosphatase receptor type C): ExTRI2; PMID 16616894
- GLB1 (galactosidase beta 1): ExTRI2; PMID 9115366
- NOS2 (nitric oxide synthase 2): ExTRI2 (9 up, 2 down); PMID 21114628, 26271992, 19279235, 9878805
- RN7SK (RNA component of 7SK nuclear ribonucleoprotein): ExTRI2; PMID 2532066
- HBB (hemoglobin subunit beta): ExTRI2, TRRUST, GEREDB; PMID 2302733, 2853685
- HMGA1 (high mobility group AT-hook 1): ExTRI2, GEREDB, NTNU Curated (3 up, 0 down); PMID 9823775, 24367622, 31782345
- CSF3 (colony stimulating factor 3): ExTRI2, CytReg (9 up, 1 down); PMID 21114628, 21295008
- IL3 (interleukin 3): CytReg; PMID 8454603
- SLAMF1 (signaling lymphocytic activation molecule family member 1): ExTRI2; PMID 24688485

Repressed targets (14):
- FCGR3A (Fc gamma receptor IIIa): ExTRI2; PMID 26993806
- HIF1A (hypoxia inducible factor 1 subunit alpha): ExTRI2; PMID 26993806
- IRF4 (interferon regulatory factor 4): ExTRI2; PMID 24801987
- IVL (involucrin): ExTRI2, GEREDB, NTNU Curated (1 up, 6 down); PMID 15120610, 9870616
- MLXIPL (MLX interacting protein like): ExTRI2; PMID 19359385
- NR0B2 (nuclear receptor subfamily 0 group B member 2): ExTRI2 (0 up, 2 down); PMID 36849510
- NRL (neural retina leucine zipper): ExTRI2 (0 up, 2 down); PMID 32878923
- PLCE1 (phospholipase C epsilon 1): ExTRI2; PMID 29106514
- PLXNA2 (plexin A2): ExTRI2; PMID 31442450
- PRDM1 (PR/SET domain 1): ExTRI2; PMID 24801987
- SNAP25 (synaptosome associated protein 25): ExTRI2, GEREDB, NTNU Curated (0 up, 4 down); PMID 9427500
- SYN1 (synapsin I): ExTRI2, GEREDB, NTNU Curated (0 up, 4 down); PMID 9427500
- TH (tyrosine hydroxylase): ExTRI2, GEREDB, NTNU Curated (0 up, 9 down); PMID 7908738, 8672399
- TP53 (tumor protein p53): ExTRI2; PMID 37733361

Targets with no sign in the literature, given a positive sign by the database's default rules (38):
- ABCG2 (ATP binding cassette subfamily G member 2 (JR blood group)): ExTRI2; PMID 23262099
- ADA (adenosine deaminase): ExTRI2; PMID 26993806
- BCL6 (BCL6 transcription repressor): ExTRI2; PMID 33232656, 37205448
- CAT (catalase): ExTRI2; PMID 7885824
- CCL4 (C-C motif chemokine ligand 4): ExTRI2; PMID 29138532
- CP (ceruloplasmin): ExTRI2; PMID 17764547
- CR2 (complement C3d receptor 2): ExTRI2; PMID 7680653
- CXCL8 (C-X-C motif chemokine ligand 8): ExTRI2; PMID 29138532
- ELL2 (elongation factor for RNA polymerase II 2): ExTRI2; PMID 26993806
- EMC10 (ER membrane protein complex subunit 10): NTNU Curated; PMID 17242186
- GRIN1 (glutamate ionotropic receptor NMDA type subunit 1): ExTRI2; PMID 7622053
- GTF2B (general transcription factor IIB): TFactS
- ID2 (inhibitor of DNA binding 2): ExTRI2, TRRUST; PMID 24801987
- IL10 (interleukin 10): ExTRI2; PMID 26993806
- IL5RA (interleukin 5 receptor subunit alpha): ExTRI2; PMID 21986312
- LPL (lipoprotein lipase): ExTRI2; PMID 7642649
- LY6E (lymphocyte antigen 6 family member E): ExTRI2, NTNU Curated; PMID 10395674
- MS4A2 (membrane spanning 4-domains A2): TFactS
- MYC (MYC proto-oncogene, bHLH transcription factor): ExTRI2, TFactS; PMID 26993806
- NUSAP1 (nucleolar and spindle associated protein 1): ExTRI2; PMID 35485274
- OGA (O-GlcNAcase): ExTRI2; PMID 20601443
- POU2AF1 (POU class 2 homeobox associating factor 1): TFactS
- PRL (prolactin): ExTRI2; PMID 2307370
- PTGER2 (prostaglandin E receptor 2): ExTRI2; PMID 23048027
- RACK1 (receptor for activated C kinase 1): ExTRI2; PMID 35616137
- REL (REL proto-oncogene, NF-kB subunit): TFactS
- ROBO1 (roundabout guidance receptor 1): ExTRI2; PMID 26019213
- RPN1 (ribophorin I): ExTRI2; PMID 7885824
- SFRP2 (secreted frizzled related protein 2): ExTRI2; PMID 16077992
- SIX2 (SIX homeobox 2): ExTRI2; PMID 28842839
- SLC47A1 (solute carrier family 47 member 1): ExTRI2; PMID 20883471
- SPP1 (secreted phosphoprotein 1): TRRUST, TFactS, DoRothEA_A; PMID 11126367
- STAT3 (signal transducer and activator of transcription 3): ExTRI2; PMID 26993806
- TERT (telomerase reverse transcriptase): ExTRI2; PMID 26993806
- THRB (thyroid hormone receptor beta): TFactS
- TNF (tumor necrosis factor): ExTRI2; PMID 29138532
- VIP (vasoactive intestinal peptide): TFactS
- XBP1 (X-box binding protein 1): ExTRI2; PMID 26993806
